Nfix mouse PMID:25960350
GO-CAM causal activity model. Organism: Mus musculus.
Gene products: Nfix

Activities:
1. activity of Nfix [PMID 25960350]
   occurs in: ependymal cell [PMID 25960350]
   part of: cell morphogenesis [PMID 25960350]
2. activity of Nfix [PMID 25960350]
   part of: lateral ventricle development [PMID 25960350]
3. activity of Nfix [PMID 25960350]
   part of: atrioventricular canal morphogenesis [PMID 25960350]
4. activity of Nfix [PMID 25960350]
   part of: transcription by RNA polymerase II [PMID 25960350]